Organism: Bacillus subtilis 168
Source: SubtiWiki

Genes in order:
1. yfhK (BSU_08570): unknown
2. yfhL (BSU_08580): resistence protein (against toxic peptide SdpC)
3. yfhM (BSU_08590): epoxide hydrolase

Sigma factor: sigB, sigW

Operon: yfhK to yfhM operon
